Inhibition of HMG-CoA reductase by statins on the cholesterol biosynthesis pathway
Jeremiah Metzger Lecture: Cholesterol, Inflammation and Atherosclerotic Cardiovascular Disease: Is It All LDL?. Antonio M. Gotto. Trans Am Clin Climatol Assoc. 2011;122:256-289. PMC3116370, F4

Effects of inhibition of HMG-CoA reductase by statins on the cholesterol biosynthesis pathway. (Reprinted from Liao JK. Isoprenoids as mediators of the biological effects of statins. J Clin Invest 2002;110(I3):285–88. With permission from Elsevier.)
